Relations of Homo sapiens GPR12 in Comparative Toxicogenomics Database, through Pathway Commons
Pathway Commons computed the links between genes from records about chemicals. Many just mean that two genes share a chemical or a treatment in the cited papers.

GPR12 is affected by CGP 52608 [PMID 28238834]; benzo[a]pyrene [PMID 27901495]; copper(II) sulfate [PMID 18579281, 19549813]; nickel atom [PMID 25583101].
GPR12 is in a complex with RORA.